Possible Homo sapiens genes, matched automatically to the figure's text: TREM2, FN1, RHOA, CTHRC1, ACTA2, ITGA8

Caption: Schematic diagram for the process of Itga8+ fibroblast activation in the context of neurogenic bladder fibrosis. In the normal bladder, fibroblasts and macrophages were in a state of quiescence. In contrast, neurogenic bladder was characterized by a substantial augmentation in the population of Itga8⁺ fibroblasts during the acute phase post‐injury. Moreover, fibroblast activation was orchestrated by Trem2⁺ macrophages, which secreted Fn1 to engage Itga8 on fibroblasts, thereby reinforcing the pro‐fibrotic communication between fibroblasts and macrophages. This, in turn, activated the FAK/RhoA/ROCK pathway and increased the expression of pro‐fibrotic genes through cytoskeletal remodeling, leading to fibroblast activation and ultimately to bladder fibrosis. Inhibition of Itga8 was expected to block the pathways mentioned above, delay fibrogenesis, and preserve bladder function integrity. Created in BioRender. Wang, J. (2025) https://BioRender.com/m2gslzz
Paper: Targeting Itga8 Mitigates Neurogenic Bladder Fibrosis Driven by Trem2⁺ Macrophage‐Derived Fn1 via FAK/RhoA/ROCK Signaling. Jiaxin Wang, et al. Adv Sci (Weinh). 2026 Feb;13(9). PMC12904034, F9
Pathway figure: Schematic diagram for the process of Itga8+ fibroblast activation in the context of neurogenic bladder fibrosis
